Automatic matches of the figure's words to Homo sapiens gene names (unchecked): CDH1, CDH2, NDUFA13, BAX
Automatic matches of the figure's words to Mus musculus gene names (unchecked): Smad2, Smad3, Cdh1, Cdh2, Bax

Caption: Graphical representation of proposed mechanisms by which DIM induces apoptosis and inhibits metastasis in HCC. DIM induces ER stress, accumulation of ROS, and Ca2+ release into the cytosol, which acts on the mitochondria and causes a loss of mitochondrial membrane potential, leading to the activation of hepatic cell death. DIM-mediated ER stress also modulates the Smad2/3 pathway, inhibits EMT, and reduces cell invasion and migration ability, thus suppressing cancer metastasis.
Paper: 3,3′-Diindolylmethane Suppresses the Growth of Hepatocellular Carcinoma by Regulating Its Invasion, Migration, and ER Stress-Mediated Mitochondrial Apoptosis. Suvesh Munakarmi, et al. Cells. 2021 May;10(5):1178. PMC8151225, F9
Pathway figure: 3,3′-Diindolylmethane Suppresses the Growth of Hepatocellular Carcinoma by Regulating Its Invasion, Migration, and ER Stress-Mediated Mitochondrial Apoptosis
